ORC2
Type: protein
Organism: Homo sapiens
Identifier: Q13416
Protein name: Origin recognition complex subunit 2

Curated causal relations that act on it:
CDK2 (Cyclin-dependent kinase 2) up-regulates ORC2 by phosphorylation at Thr116 (LASELAKtPQKSVSF), Thr226 (SAPVGKEtPSKRMKR); acting in CyclinA2/CDK2.
  Evidence (PMID 11931757; Homo sapiens): We also found that horc2p is phosphorylated in vitro by cyclin a/cdk2, specifically at residues thr116 and thr226. These data combined strongly suggest that skp2 promotes horc1p turnover and that the n-terminal domain of horc1p, containing most of the phosphorylation sites and overlapping with one of the skp2-interacting domains, is a regulatory element for horc1p stability.
  Evidence (PMID 22334659; Homo sapiens): Phosphorylation at thr-116 and thr-226 of orc2 occurs by cyclin-dependent kinase during the s phase and is maintained until the m phase. Phosphorylation of orc2 at thr-116 and thr-226 dissociated the orc2-5 from chromatin.

CyclinA2/CDK2 (complex: CCNA2, CDK2) up-regulates ORC2 by phosphorylation at Thr226 (SAPVGKEtPSKRMKR), Thr116 (LASELAKtPQKSVSF).
  Evidence (PMID 11931757; Homo sapiens): We also found that horc2p is phosphorylated in vitro by cyclin a/cdk2, specifically at residues thr116 and thr226. These data combined strongly suggest that skp2 promotes horc1p turnover and that the n-terminal domain of horc1p, containing most of the phosphorylation sites and overlapping with one of the skp2-interacting domains, is a regulatory element for horc1p stability.